2-((4-(1-methyl-4-pyridin-4-yl-1H-pyrazol-3-yl)phenoxy)methyl)quinoline
Homo sapiens, Comparative Toxicogenomics Database, MeSH C545121

2-((4-(1-methyl-4-pyridin-4-yl-1H-pyrazol-3-yl)phenoxy)methyl)quinoline results in increased expression of mRNA:
- CIDEA, DIO2, PPARGC1A, UCP1 (PMID 27247380)

2-((4-(1-methyl-4-pyridin-4-yl-1H-pyrazol-3-yl)phenoxy)methyl)quinoline results in decreased activity of protein:
- PDE10A (PMID 22947663)

2-((4-(1-methyl-4-pyridin-4-yl-1H-pyrazol-3-yl)phenoxy)methyl)quinoline results in decreased expression of mRNA:
- PDE10A (PMID 27247380)

Effects on cell and tissue processes:
- 2-((4-(1-methyl-4-pyridin-4-yl-1H-pyrazol-3-yl)phenoxy)methyl)quinoline results in increased glycerol transmembrane transport, in Adipose Tissue, Brown, Cells, Cultured (PMID 27247380)
- 2-((4-(1-methyl-4-pyridin-4-yl-1H-pyrazol-3-yl)phenoxy)methyl)quinoline results in increased lipid catabolic process, in Adipose Tissue, Brown, Cells, Cultured (PMID 27247380)
